Possible Homo sapiens genes, matched automatically to the figure's text: APP, RTN4, IDE, MCU, LPL, FADD, BID, BAD, CASP9, CASP3, SNCA, CASP12, ATF6, NOG, CDK5, TH, LRP5, APC, TUBB, MT-CO2, TNF, MTOR, ATG13, ATG14, NRBF2, INS, HES1, HES5, HEY, NUMB, NRARP

Caption: KEGG pathway enrichment analyses of screened compounds in the treatment of AD. a) Alzheimer's disease b) Notch Signaling pathway c) RAS signaling pathway d) Neuroactive ligand receptor interaction pathway e) Neurotrophin signaling pathway
Paper: Integration of phytochemical profiling and computational approaches to evaluate the neuroprotective potential of Nardostachys jatamansi in Alzheimer's disease. Abdul Jalil Shah, et al. Biotechnol Rep (Amst). 2025 Mar;45(NA). PMC11872466, F10
Pathway figure: KEGG pathway enrichment analyses of screened compounds in the treatment of AD
